Chitosan
Mus musculus, Comparative Toxicogenomics Database, MeSH D048271

Interactions in context:
- [Fluorouracil co-treated with Chitosan co-treated with polyaspartate] results in increased expression of BAX protein (PMID 18567086)
- [Fluorouracil co-treated with Chitosan co-treated with polyaspartate] results in decreased expression of BCL2 protein (PMID 18567086)

Effects on cell and tissue processes:
- Chitosan results in increased positive regulation of osteoblast proliferation, in Osteoblasts, Cell Line (PMID 25246786)
